Transcription factor: TBX21 (T-box transcription factor 21)
Organism: Homo sapiens
Source: CollecTRI
Content: signed transcription factor to target gene interactions collected from curated and text-mined resources

Activated targets (11):
- IL21 (interleukin 21): CytReg, ExTRI; PMID 15684054
- CCL4 (C-C motif chemokine ligand 4): CytReg; PMID 16473879
- IL4 (interleukin 4): CytReg, ExTRI, NTNU curated, SIGNOR, TRRUST; PMID 15684054, 16473879, 17195845, 17541280, 18504404, 18819071, 19348920, 20193034, 21983879, 22521571, 23232398, 23768572
- FUT7 (fucosyltransferase 7): ExTRI, NTNU curated, TRRUST; PMID 17075044
- IL17A (interleukin 17A): CytReg; PMID 21151104
- IL17F (interleukin 17F): CytReg; PMID 21151104
- IFNG (interferon gamma): CytReg, DoRothEA-A, ExTRI, GOA, NTNU curated, SIGNOR, TRRUST; PMID 10761931, 12370350, 12893768, 12938094, 15007632, 15684054, 15684083, 16434488, 16473879, 16498264, 16520391, 16713975 and 40 more
- IL5 (interleukin 5): CytReg, ExTRI; PMID 10761931, 23232398
- CXCR3 (C-X-C motif chemokine receptor 3): ExTRI, TRRUST; PMID 14500650, 17923685, 21540308
- CHST4 (carbohydrate sulfotransferase 4): ExTRI, TRRUST; PMID 22446378
- IL13 (interleukin 13): CytReg, GOA, TRRUST; PMID 18504404, 19348920, 23232398

Repressed targets (4):
- PTGDR2 (prostaglandin D2 receptor 2): TRRUST; PMID 14500650
- IL2 (interleukin 2): ExTRI, SIGNOR; PMID 10761931, 16275766, 24006458
- IL10 (interleukin 10): ExTRI, SIGNOR, TRRUST; PMID 20154735, 21507199, 22427644
- CCR4 (C-C motif chemokine receptor 4): TRRUST; PMID 14500650

Targets with no sign in the literature, counted as activated by default (39):
- ABL1 (ABL proto-oncogene 1, non-receptor tyrosine kinase): ExTRI; PMID 21690296
- B3GAT1 (beta-1,3-glucuronyltransferase 1): ExTRI; PMID 23440501
- BTK (Bruton tyrosine kinase): ExTRI; PMID 21690296
- CCL11 (C-C motif chemokine ligand 11): ExTRI; PMID 21239533
- CCL3 (C-C motif chemokine ligand 3): CytReg, ExTRI; PMID 16473879, 24006458
- CCL3L3 (C-C motif chemokine ligand 3 like 3): CytReg; PMID 16473879
- CD74 (CD74 molecule): ExTRI; PMID 19286569
- CD79A (CD79a molecule): ExTRI; PMID 22561605
- CD8A (CD8 subunit alpha): ExTRI; PMID 20060330, 25148025
- CDKN1B (cyclin dependent kinase inhibitor 1B): ExTRI; PMID 16708405
- DUSP16 (dual specificity phosphatase 16): ExTRI; PMID 21613215
- EGR2 (early growth response 2): ExTRI; PMID 16708405
- ELAVL2 (ELAV like RNA binding protein 2): ExTRI; PMID 23159438
- EOMES (eomesodermin): ExTRI; PMID 24006458
- GATA3 (GATA binding protein 3): ExTRI, NTNU curated, TRRUST; PMID 16520391, 17075044
- GPR132 (G protein-coupled receptor 132): ExTRI; PMID 22561605
- HAVCR2 (hepatitis A virus cellular receptor 2): ExTRI; PMID 20049876
- ICOS (inducible T cell costimulator): ExTRI; PMID 17986443
- IL15 (interleukin 15): ExTRI; PMID 25148024
- IL2RB (interleukin 2 receptor subunit beta): ExTRI; PMID 21511183
- IL37 (interleukin 37): ExTRI; PMID 23334414
- JAK3 (Janus kinase 3): ExTRI; PMID 18549798
- KLRG1 (killer cell lectin like receptor G1): ExTRI; PMID 23440501
- NELFCD (negative elongation factor complex member C/D): TRRUST; PMID 21930963
- ONECUT2 (one cut homeobox 2): HTRI; PMID 18418398
- PDCD1 (programmed cell death 1): ExTRI; PMID 23070399
- PTPRJ (protein tyrosine phosphatase receptor type J): ExTRI; PMID 21690296
- SMARCA4 (SWI/SNF related BAF chromatin remodeling complex subunit ATPase 4): ExTRI; PMID 21095589
- SNCA (synuclein alpha): ExTRI; PMID 23070399
- SOCS1 (suppressor of cytokine signaling 1): ExTRI; PMID 21518797
- SOCS3 (suppressor of cytokine signaling 3): ExTRI; PMID 21518797
- SP1 (Sp1 transcription factor): ExTRI; PMID 22446378
- SPI1 (Spi-1 proto-oncogene): ExTRI; PMID 22446486
- STAT4 (signal transducer and activator of transcription 4): ExTRI; PMID 18993086, 19324016
- STAT6 (signal transducer and activator of transcription 6): ExTRI; PMID 19324016
- TBX21 (T-box transcription factor 21): ExTRI; PMID 15806396, 15991363, 16301649, 19923223
- TH (tyrosine hydroxylase): ExTRI; PMID 24145030, 24249732
- TNF (tumor necrosis factor): ExTRI; PMID 21983879, 24006458
- YY1 (YY1 transcription factor): TRRUST; PMID 21272048
